Relations of Homo sapiens 2'-deoxyguanosine in Recon X, through Pathway Commons
The pairs below are inferred automatically from reactions and complexes. Any citations are for those, not for the pair itself.

2'-deoxyguanosine is produced from 2'-deoxyguanosine 5'-monophosphate(2-) [PMID 2157703, 2344353, 2848805, 10364222, 10681516, 10766785 and 5 more]; 2-deoxy-D-ribofuranose 1-phosphate(2-) [PMID 2104852, 3029074, 6087295, 6771276, 9305963]; guanine [PMID 2104852, 3029074, 6087295, 6771276, 9305963].
2'-deoxyguanosine is used to produce 2'-deoxyguanosine 5'-monophosphate(2-) [PMID 2539852, 2844225, 2845866, 8692979, 9804782, 11427893 and 2 more]; 2-deoxy-D-ribofuranose 1-phosphate(2-) [PMID 2104852, 3029074, 6087295, 6771276, 9305963]; guanine [PMID 2104852, 3029074, 6087295, 6771276, 9305963].
2'-deoxyguanosine reacts with hydrogenphosphate [PMID 1384322, 2104852, 3029074, 6087295, 6771276, 9305963].